# The G-protein-coupled receptor (GPCR) Family (TC 9.A.14)

Transporter Classification Database family. Class 9: Incompletely Characterized Transport Systems; subclass 9.A: Recognized transporters of unknown biochemical mechanism. Superfamily: Transporter-Opsin-G protein-coupled receptor (TOG) Superfamily.

G protein-coupled receptors (GPCRs) constitute a large family involved in various types of signal transduction pathways triggered by hormones, odorants, peptides, proteins, and other types of ligands. The family is so diverse that many members lack apparent sequence similarity, although they all span the cell membrane seven times with an extracellular N- and a cytosolic C-terminus. Structure clustering of the predicted models for the 907 human GPCRs (5% of the total proteins encoded by the genome) suggests that GPCRs with similar structures tend to belong to a similar functional class, even when their sequences are diverse (Zhang et al. 2006). Wistrand et al. (2006) analyzed a divergent set of GPCRs and found distinct loop length patterns and differences in amino acid composition between cytosolic loops, extracellular loops, and membrane regions. Multiple high resolution GPCR structures have confirmed some features predicted by the original rhodopsin-based models, and they reveal ligand-binding modes and critical aspects of the receptor activation process (Audet and Bouvier 2012). At least some members of this family (e.g., 9.A.14.7.3) and at least some of the ionotropic ligand binding receptors (e.g., LIC; TC# 1.A.10.1.10) share an ANF receptor family ligand binding region/domain (M. Saier, unpublished observation). Interestingly, class A GPCRs appear to harness the energy of the transmembrane sodium potential to increase their sensitivity and selectivity (Shalaeva et al. 2019). This suggests, but does not prove a role in Na+ transport. GPCRs and their associated proteins play important roles in the development of cellular senescence (Santos-Otte et al. 2019). Membrane lipids in the brain regulate GPCR membrane receptor activation and function (Girych et al. 2023). Moreover, Leu side chains in GPCRs are generally more exposed at the protein surface than Ile side chains, and this facilitates correct insertion of the proteins into membranes and/or to stably anchor the receptors within membranes (Baumann and Zerbe 2023). GPCR dopamine receptor D(2) homodimers have been described in different activation states (Bueschbell et al. 2023).

.Menon et al. (2011) demonstrated that opsin and rhodopsin are ATP-independent phospholipid flippases in photoreceptor discs. Reconstitution of opsin into large unilamellar vesicles promotes rapid flipping of phospholipid probes across the vesicle membrane. Subsequent work demonstrated that several other G-protein receptors (β1-adrenergic receptors (TC# 9.A.14.3.11), β2-adrenergric receptors (TC# 9.A.14.3.5) and adenosine A2A receptors (TC# 9.A.14.3.8) scramble lipids (Menon et al. 2011; Goren et al. 2014; Ernst and Menon 2015). It should be noted that all of the G-protein receptors integrate into the endoplasmic reticulum (ER) before entering secretory vesicles for export to the plasma membrane, and thus, they may serve as phospholipid flippases in the ER as well as the plasma membrane (Goren et al. 2014). Cholesterol interaction motifs in G protein-coupled receptors have been reviewed (Sarkar and Chattopadhyay 2020). Phospholipid scrambling by G protein-coupled receptors has been reviewed (Khelashvili and Menon 2021). Membrane lipids are an integral part of transmembrane allosteric sites in GPCRs as has been established with the cannabinoid CB1 receptor bound to a negative allosteric modulator, ORG27569, and analogs (Obi and Natesan 2022).

Close to the retinal ligand in rhodopsin, several water molecules help to organise a functionally important hydrogen bond network that undergoes significant changes during photo-activation (Lesca et al. 2018). Such water-mediated networks are critical for ligand binding to other GPCRs, and they are becoming increasingly important in drug discovery. GPCRs also contain a partially conserved water mediated hydrogen bond network that stabilises the ground state of the receptor, and rearrangement of this network leads to stabilization of the active state (Lesca et al. 2018). Protective energy transport and its function in heptahelical transmembrane proteins such as rhodopsin and G-proteins has been studied and reviewed (Helmer et al. 2022). Membrane curvature association of amphipathic helix 8 drives constitutive endocytosis of GPCRs (Schmidt et al. 2025).

Crystal structures are available for rhodopsin, adrenergic receptors, and adenosine receptors in both inactive and activated forms, as well as for chemokine, dopamine, and histamine receptors in inactive conformations. Katritch et al. (2012) reviewed common structural features, outlined the scope of structural diversity of GPCRs at different levels of homology, and briefly discussed the impact of the structures on drug discovery. A distinct modularity is observed between the extracellular (ligand-binding) and intracellular (signaling) regions. GPCRs comprise a consitutent family of the TOG superfamily which includes microbial rhodopsins (TC# 3.E.1) (Yee et al. 2013), and the conclusion of homology for members of these two families has been confirmed (Shalaeva et al. 2015). GPCRs and many other channel and transport proteins bind cholesterol to their intramembrane protein surfaces (Lee 2018). The dynamic aspects related to function have been considered (Wang et al. 2018). Gonzalez-Hernandez et al. 2024 identified novel modes of regulation of neuromodulatory GPCRs, including G protein- and receptor-targeting mechanisms, receptor-receptor crosstalk, and unique features that emerge in the context of chemical synapses.

In the retinal binding pocket of rhodopsin, a Schiff base links the retinal ligand covalently to the Lys296 side chain. Light transforms the inverse agonist 11-cis-retinal into the agonist all-trans-retinal, leading to the active Meta II state. Crystal structures of Meta II and the active conformation of the opsin apoprotein revealed two openings of the 7-transmembrane (TM) bundle towards the hydrophobic core of the membrane, one between TMS1/TMS7 and one between TMS5/TMS6, respectively. Computational analysis revealed a putative ligand channel connecting the openings and traversing the binding pocket. Single amino acids lining the channel were replaced, and 11-cis-retinal uptake and all-trans-retinal release were measured (Piechnick et al., 2012). Most mutations slow or accelerate both uptake and release, often with opposite effects, and mutations closer to the Lys296 active site show larger effects. The mutations do not probe local channel permeability but affect global protein dynamics, with the focal point in the ligand pocket. Piechnick et al. (2012) proposed a model for the retinal/receptor interaction in which the active receptor conformation sets the open state of the channel for 11-cis-retinal and all-trans-retinal, with positioning of the ligand at the active site as the kinetic bottleneck. Although other G protein-coupled receptors lack the covalent link to the protein, the access of ligands to their binding pocket may follow similar schemes.

Rhodopsin contains a pocket within its seven TMSs which bears the inactivating 11-cis-retinal bound by a protonated Schiff-base to Lys296 in TMS7. Light-induced 11-cis-/all-trans-isomerization leads to the Schiff-base deprotonated active Meta II intermediate. With Meta II decay, the Schiff-base bond is hydrolyzed, all-trans-retinal is released from the pocket, and the apoprotein opsin reloads with new 11-cis-retinal. The crystal structure of opsin in its active Ops* conformation provides the basis for computational modeling of retinal release and uptake. The ligand-free 7 TMS bundle of opsin opens into the hydrophobic membrane layer through openings A (between TM1 and 7) and B (between TM5 and 6). A continuous channel through the protein connects these two openings and has in its central part the retinal binding pocket. The channel traverses the receptor over a distance of ca. 70 Å and is between 11.6 and 3.2 Å wide. Both openings are lined with aromatic residues, but the central part is polar. Four constrictions within the channel are so narrow that they must stretch to allow passage of the retinal beta-ionone-ring. Constrictions are at openings A and B, respectively, and at Trp265 and Lys296 within the retinal pocket. Unidirectional passage may involve uptake of 11-cis-retinal through A and release of photolyzed all-trans-retinal through B (Hildebrand et al. 2009).

Ion Channel-Coupled Receptors (ICCRs) are artificial proteins comprised of a G protein-coupled receptor and a fused ion channel, engineered to couple channel gating to ligand binding. These biological entities have potential use in drug screening and functional characterization, in addition to providing tools in the synthetic biology repertoire as synthetic K+-selective ligand-gated channels. The ICCR concept has been validated with fusion proteins between the K+ channel Kir6.2 and muscarinic M2 or dopaminergic D2 receptors. Caro et al. (2011) extended the concept to the longer β2-adrenergic receptor which, unlike M2 and D2 receptors, displayed barely detectable surface expression and did not couple to Kir6.2 when unmodified. However, a Kir6.2-binding protein, the N-terminal transmembrane domain of the sulfonylurea receptor, greatly increased plasma membrane expression of β2 constructs.

Odorant and taste receptors account for over half of the GPCR repertoire in man. These receptors are widely expressed throughout the body and function beyond the oronasal cavity - with roles including nutrient sensing, autophagy, muscle regeneration, regulation of gut motility, protective airway reflexes, bronchodilation, and respiratory disease. Foster et al. 2013 summarized the evidence for expression and function of odorant and taste receptors in tissues beyond the nose and mouth.

The murine cytomegalovirus (MCMV) M78 protein (TC# 9.B.14.18.1) is a member of the β-herpesvirus 'UL78 family' of seven transmembrane receptors (7TMRs). These receptors are required for efficient cell-cell spread of their respective viruses in tissue culture, and M78 knockout viruses are attenuated for replication in vivo. M78 forms dimers, a property common to several cellular 7TMRs. M78 traffics to the cell surface, but is rapidly and constitutively endocytosed. M78 co-loclaizes with markers for both the clathrin-dependent and lipid raft/caveolae-mediated internalization pathways. In MCMV-infected cells, the subcellular localization of M78 is modified during the course of infection, which may be related to the incorporation of M78 into the virion envelope during the course of virion maturation (Sharp et al. 2009). The 7 TMS beta-Herpesvirus M78 Protein (UL78) (TC# 9.A.14.18.1) Family is a subfamily of the GPCR family within the TOG superfamily.

Structural studies have revealed that inactive rhodopsin-like class A GPCRs (Franco et al. 2016; Cong et al. 2017) harbor a conserved binding site for Na+ ions in the center of their transmembrane domain, accessible from the extracellular space. Vickery et al. 2017 showed that the opening of a conserved hydrated channel in activated state receptors allows the Na+ to egress from its binding site into the cytosol. Coupled with protonation changes, this ion movement occurs without significant energy barriers, and can be driven by physiological transmembrane ion and voltage gradients. They proposed that Na+ ion exchange with the cytosol is a key step in GPCR activation, and that this transition locks receptors in long-lived active-state conformations (Vickery et al. 2017). Thus, while some GPCRs are lipid flippases, class A GPCRs are ion channels, and some GPCRs may function as water channels. Opsin may also be capable of transporting retinal across the membrane.

Rhodopsins are photoreceptive proteins and key tools in optogenetics (Kandori 2020). Although rhodopsin was originally named as a red-colored pigment for vision, the modern meaning of rhodopsin encompasses photoactive proteins containing a retinal chromophore in animals and microbes. Animal and microbial rhodopsins respectively possess 11-cis and all-trans retinal, respectively. As cofactors bound with their animal and microbial rhodopsin (seven transmembrane alpha-helices) environments, 11-cis and all-trans retinal undergo photoisomerization into all-trans and 13-cis retinal forms as part of their functional cycle. While animal rhodopsins are G protein coupled receptors, the function of microbial rhodopsins is highly divergent. Many of the microbial rhodopsins are able to transport ions in a passive or an active manner. These light-gated channels or light-driven pumps represent the main tools for respectively effecting neural excitation and silencing in the emerging field of optogenetics (Kandori 2020).

Transmembrane receptors, of which GPCRs are the largest group, act as cellular antennae that interpret information from the extracellular environment. Extracellular vesicles (EVs) are nanocarriers that can transport functionally competent transmembrane receptors, ligands, and a cargo of signal proteins. Roles for EVs in GPCR signal transduction have been reviewed (Bebelman et al. 2020). Their relevance to current GPCR and EV paradigms were discussed. GPCRs can be labeled and identified using tetrafunctional probes, consisting of (1) a ligand of interest, (2) 2-aryl-5-carboxytetrazole (ACT) as a photoreactive group, (3) a hydrazine-labile cleavable linker, and (4) biotin for enrichment (Miyajima et al. 2020).

Class A (rhodopsin-like) G protein-coupled receptors (GPCRs) are constitutive phospholipid scramblases as evinced after their reconstitution into liposomes. Yet phospholipid scrambling is not detectable in the resting plasma membrane of mammalian cells that is replete with GPCRs. Morra et al. 2022 considered whether cholesterol limits the ability of GPCRs to scramble lipids. A previous Markov State Model (MSM) analysis of molecular dynamics simulations of membrane-embedded opsin indicated that phospholipid headgroups traverse a dynamically revealed hydrophilic groove between TMSs 6 and 7 while their tails remain in the bilayer. Comparative MSM analyses of 150-mus simulations of opsin in cholesterol-free and cholesterol-rich membranes revealed that cholesterol inhibits phospholipid scrambling by occupying the TMS 6/7 interface and stabilizing the closed groove conformation while itself undergoing flip-flop. This mechanism may explain the inability of GPCRs to scramble lipids at the plasma membrane (Morra et al. 2022).

The allosteric binding sites in GPCRs are usually located in the flexible areas of proteins, which are hardly visible in the crystal structures. However, there are notable exceptions like allosteric sites in receptors in classes B and C of GPCRs, which are located within a well-defined bundle of transmembrane helices. Classes B and C evolved from class A, and even after swapping of orthosteric and allosteric sites, the central binding site persists, and it can be used for easy design of allosteric drugs. Examples of cannabinoid CB1 receptor N-terminal homology modeling, ligand-guided modeling of the allosteric site in a GABA receptor, as well as C-linker modeling in the potassium ion channels where the allosteric phospholipid ligand PIP2 is bound (Jakowiecki et al. 2023).

The biochemistry of G-protein coupled receptors has been reviewed (Rehman S, Rahimi N, & Dimri M, PMID: 30085508). G protein-coupled receptors (GPCRs) are integral membrane proteins containing an extracellular amino terminus, seven TMSs, and an intracellular carboxy terminus. GPCRs recognize a wide variety of signals ranging from photons to ions, proteins, neurotransmitters, and hormones. The human genome encodes nearly 800 GPCRs, representing over 3% of human genes. The GPCR superfamily comprises at least five structurally distinct subfamilies: Glutamate, Rhodopsin, Adhesion, Frizzled/Taste2, and Secretin receptor families. About 90% of all GPCRs belong to the rhodopsin family. Impaired ligand concentration, GPCR protein expression, or mutation and signaling are implicated in many pathophysiological conditions, including central nervous system (CNS) disorders, cardiovascular and metabolic diseases, respiratory malfunctions, gastrointestinal disorders, immune diseases, cancer, musculoskeletal pathologies, and eye diseases. Targeting of GPCRs is hence widely utilized for therapeutic intervention; GPCRs correspond to 30% of all identified drug targets and remain major targets for new drug development. Signal transduction through G proteins is the most prominent feature of GPCRs, initiated by a ligand-GPCR interaction at the cell surface level.

The nine different membrane-anchored adenylyl cyclase isoforms (AC1-9) in mammals are stimulated by the heterotrimeric G protein Gα(s), but their responses to Gβγ regulation are isoform-specific. For example, AC5 is conditionally activated by Gβγ. Yen et al. 2023 reported cryo-EM structures of ligand-free AC5 in complex with Gβγ and of a dimeric form of AC5 that could be involved in its regulation. Gβγ (Gbetagamma) binds to a coiled-coil domain that links the AC transmembrane region to its catalytic core as well as to a region (C(1b)) that is known to be a hub for isoform-specific regulation. They confirmed the Gbetagamma interaction with both purified proteins and cell-based assays. The interface with Gbetagamma involves AC5 residues that are subject to gain-of-function mutations in humans with familial dyskinesia, indicating that the observed interaction is important for motor function. A molecular mechanism wherein Gbetagamma either prevents dimerization of AC5 or allosterically modulates the coiled-coil domain, and hence the catalytic core, is proposed (Yen et al. 2023).

Generalized transport reactions catalyzed by opsin and/or certain other GPCRs are:

lipid (inner leaflet) ⇌ lipid (outer leaflet)

Na+ (out) ⇌ Na+ (in)

retinal (out) ⇌ retinal (in)

water (out) ⇌ water (in)